glycine betaine degradation I (MetaCyc pathway)

9 reactions in ModelSEED biochemistry, ordered through shared intermediates.

1. H2O + Glycine + 5-10-Methylenetetrahydrofolate <=> L-Serine + Tetrahydrofolate
  5,10-Methylenetetrahydrofolate:glycine hydroxymethyltransferase, rxn00692; EC 2.1.2.1; dG'0 1.5 +/- 0.2 kcal/mol (openTECR)
2. L-Serine <=> H2O + Dehydroalanine
  L-Serine hydro-lyase, rxn00426; EC 4.3.1.17
3. Dehydroalanine <=> 2-iminopropanoate
  unnamed reaction, rxn41492; dG'0 0.0 +/- 0.0 kcal/mol (eQuilibrator)
4. Homocysteine + BET => L-Methionine + Dimethylglycine
  Trimethylaminoacetate:L-homosysteine S-methyltransferase, rxn02028; EC 2.1.1.5
5. H2O + Dimethylglycine + ETF-Oxidized <=> Formaldehyde + Sarcosine + ETF-Reduced
  N,N-dimethylglycine:acceptor oxidoreductase (demethylating), rxn19567; EC 1.5.8.4
6. H2O + O2 + Sarcosine => H2O2 + Glycine + Formaldehyde
  sarcosine:oxygen oxidoreductase (demethylating), rxn00433; EC 1.5.3.1
7. NH3 + Pyruvate => H2O + 2-iminopropanoate
  unnamed reaction, rxn44493
8. H+ + Dimethylglycine + ETF-Oxidized + THF-GLU-N <=> Sarcosine + ETF-Reduced
  unnamed reaction, rxn45098; EC 1.5.8.4
9. L-Serine + THF-GLU-N <=> H2O + Glycine
  unnamed reaction, rxn48466; EC 2.1.2.1

Classes: Glycine Betaine Degradation; Amine and Polyamine Degradation; Degradation/Utilization/Assimilation

Contains: glycine biosynthesis I; L-serine degradation